Wu2010 - Rheumatoid arthritis map layout updated (BioModels MODEL2302140001) (part 4 of 4)

Publication: doi:10.1371/journal.pone.0010137

84. re121: SMURF1 => SMURF1 (active)
   stimulator: PARD6A (phosphorylated) [Membrane]
   http://www.ncbi.nlm.nih.gov/pubmed/19290479 PMID: 19290479
85. re125: Actin Based Motility => Cell cycle Progression
   http://www.ncbi.nlm.nih.gov/pubmed/19290479 PMID: 19290479
86. re126: Actin Based Motility => Cell Migration
   http://www.ncbi.nlm.nih.gov/pubmed/19290479 PMID: 19290479
87. re128: NRAS => NRAS (active)
   catalysts: SOS1, RASGRP3, GNAI3
   KEGG http://www.genome.jp/kegg-bin/show_pathway?hsa04010+3265
88. re140: MAPKAPK2 [Membrane] => MAPKAPK2 (phosphorylated) [Membrane] (active)
   catalyst: MAPK14 (phosphorylated) [Membrane]
   KEGG http://www.genome.jp/kegg-bin/show_pathway?hsa04010+9261
89. re141 (transport): MAPKAPK2 (phosphorylated) [Membrane] (active) => MAPKAPK2 (phosphorylated) [nucleus] (active)
90. re142: RAF1 [Membrane] => RAF1 (phosphorylated) [Membrane] (active)
   catalysts: NRAS, YWHAQ [Membrane], PRKCH, RAP1B (phosphorylated) [Membrane]
   KEGG http://www.genome.jp/kegg-bin/show_pathway?hsa04010+5894
91. re145: TPPP [nucleus] => TPPP [nucleus] (active)
   http://www.ncbi.nlm.nih.gov/pubmed/19290479 PMID: 19290479
92. re148: RAC1,2 => RAC1,2 (active)
   catalysts: NRAS, VAV1,2 (phosphorylated) [Membrane], PTK2B (phosphorylated) [Membrane], CTNND1 [Membrane]
   modifiers: LY96/TLR2,4, DOCK2/CRKL
   inhibitors: RHOA, PLXNB1
   KEGG http://www.genome.jp/kegg-bin/show_pathway?hsa04620+5879
93. re149: MAP2K3 [Membrane] => MAP2K3 (phosphorylated) [Membrane] (active)
   catalysts: MAP3K1 (phosphorylated) [Membrane], MAP3K5, RAC1,2, MAP3K2,3,4
   KEGG http://www.genome.jp/kegg-bin/show_pathway?hsa04912+5606
94. re151: RPS6KA5 => RPS6KA5 (active)
   catalyst: MAPK14 (phosphorylated) [Membrane]
95. re152: CREB1 [nucleus] => CREB1 (phosphorylated) [nucleus]
   catalyst: RPS6KA5
   possible catalysts: MAPKAPK2 (phosphorylated) [nucleus], MAP2K1 (phosphorylated) [nucleus], MAP2K2 (phosphorylated) [nucleus]
   KEGG http://www.genome.jp/kegg-bin/show_pathway?hsa04010+9252
96. re153: MAP2K2 [Membrane] => MAP2K2 (phosphorylated) [Membrane] (active)
   catalysts: RAF1 (phosphorylated) [Membrane], MAP3K8 (phosphorylated), PRKCD
   KEGG http://www.genome.jp/kegg-bin/show_pathway?hsa04010+5605
97. re155 (transport): MAP2K1 (phosphorylated) [Membrane] (active) => MAP2K1 (phosphorylated) [nucleus] (active)
98. re156 (transport): MAP2K2 (phosphorylated) [Membrane] (active) => MAP2K2 (phosphorylated) [nucleus] (active)
99. re157: CREB1 (phosphorylated) [nucleus] => Cell growth, Differentiation, Morphogenesis
   http://www.ncbi.nlm.nih.gov/pubmed/19290479 PMID: 19290479
100. re159: ARHGEF2 => ARHGEF2 (active)
   modifier: F11R/MLLT4/CGN
   http://www.ncbi.nlm.nih.gov/pubmed/19290479 PMID: 19290479
101. re160: YAP1 [Membrane] => YAP1 (phosphorylated) [Membrane]
   catalyst: AKT2 (phosphorylated) [Membrane]
   http://www.ncbi.nlm.nih.gov/pubmed/19290479 PMID: 19290479
102. re162: RPS6KB1 [Membrane] => RPS6KB1 (phosphorylated) [Membrane] (active)
   catalyst: AKT2 (phosphorylated) [Membrane]
   KEGG http://www.genome.jp/kegg-bin/show_pathway?hsa04666+6198
103. re164: FOXO1 [Membrane] => FOXO1 (phosphorylated) [Membrane]
   inhibitor: AKT2 (phosphorylated) [Membrane]
   KEGG http://www.genome.jp/kegg-bin/show_pathway?hsa04910+2308
104. re165 (transport): FOXO1 (phosphorylated) [Membrane] => FOXO1 (phosphorylated) [nucleus]
105. re166 (transcription): BCL2L11 [c10] (gene) => BCL2L11 [c10] (RNA)
   catalyst: FOXO1 (phosphorylated) [nucleus]
   http://www.ncbi.nlm.nih.gov/pubmed/19290479 PMID: 19290479
106. re167 (transcription): FASLG [c10] (gene) => FASLG [c10] (RNA)
   catalyst: FOXO1 (phosphorylated) [nucleus]
107. re170 (transcription): CDKN1B [c10] (gene) => CDKN1B [c10] (RNA)
   catalyst: FOXO1 (phosphorylated) [nucleus]
   http://www.ncbi.nlm.nih.gov/pubmed/19290479 PMID: 19290479
108. re171 (transcription): YWHAQ [c10] (gene) => YWHAQ [c10] (RNA)
   catalyst: FOXO1 (phosphorylated) [nucleus]
   http://www.ncbi.nlm.nih.gov/pubmed/19290479 PMID: 19290479
109. re174: TP53 [nucleus] => TP53 (phosphorylated) [nucleus] (active)
   catalyst: TPPP [nucleus]
   inhibitor: MDM2 (phosphorylated) [Membrane]
   KEGG http://www.genome.jp/kegg-bin/show_pathway?hsa04115+4193
110. re175 (transcription): BAX [c10] (gene) => BAX [c10] (RNA)
   catalysts: TP53 (phosphorylated) [nucleus], TP73 (phosphorylated) [nucleus]
   http://www.ncbi.nlm.nih.gov/pubmed/19290479 PMID: 19290479
111. re176: TP73 [nucleus] => TP73 (phosphorylated) [nucleus]
   catalyst: TPPP [nucleus]
   http://www.ncbi.nlm.nih.gov/pubmed/19290479 PMID: 19290479
112. re177: PMAIP1 [c10] (gene) => PMAIP1 [c10] (RNA)
   catalyst: TP53 (phosphorylated) [nucleus]
   http://www.ncbi.nlm.nih.gov/pubmed/19290479 PMID: 19290479
113. re178 (transcription): TNFRSF10A [c10] (gene) => TNFRSF10A [c10] (RNA)
   catalyst: TP53 (phosphorylated) [nucleus]
   http://www.ncbi.nlm.nih.gov/pubmed/19290479 PMID: 19290479
114. re179 (transcription): TNFRSF10B [c10] (gene) => TNFRSF10B [c10] (RNA)
   catalyst: TP53 (phosphorylated) [nucleus]
   http://www.ncbi.nlm.nih.gov/pubmed/19290479 PMID: 19290479
115. re187: CXCR6 => CXCR6/ARRB1
   catalysts: ADRBK2, IL8 [default]
   KEGG http://www.genome.jp/kegg-bin/show_pathway?hsa04062+10663
116. re188: RHOA => RHOA (active)
   catalysts: ARHGDIB, ARHGEF1, VAV1,2 (phosphorylated) [Membrane], PRKCH, ARHGEF2
   inhibitors: GRLF1 (phosphorylated) [Membrane], SMURF1
   KEGG http://www.genome.jp/kegg-bin/show_pathway?hsa04062+387
117. re189: BCL2 [Membrane] => BCL2 (phosphorylated) [Membrane]
   catalysts: MAPK1 (phosphorylated) [Membrane], BAD (phosphorylated) [Membrane]
   modifier: BAD/S100A10
   KEGG http://www.genome.jp/kegg-bin/show_pathway?hsa04510+596
118. re190: BCL2 (phosphorylated) [Membrane] => Cell Survival
   http://www.ncbi.nlm.nih.gov/pubmed/19290479 PMID: 19290479
119. re191: VAV1,2 [Membrane] => VAV1,2 (phosphorylated) [Membrane] (active)
   catalysts: LCP2 (phosphorylated) [Membrane], CD19
   modifier: ICAM/ITGB2/ITGAL
   KEGG http://www.genome.jp/kegg-bin/show_pathway?hsa04670+10451
120. re192: TYROBP [Membrane] => TYROBP (phosphorylated) [Membrane]
   catalyst: LCK (phosphorylated) [Membrane]
   KEGG http://www.genome.jp/kegg-bin/show_pathway?hsa04650+7305
121. re193: ZAP70 [Membrane] => ZAP70 (phosphorylated) [Membrane] (active)
   catalyst: TYROBP (phosphorylated) [Membrane]
   KEGG http://www.genome.jp/kegg-bin/show_pathway?hsa04660+7535
122. re194: VAV1,2 (phosphorylated) [Membrane] (active) => VAV1,2 [Membrane]
   inhibitor: PTPN6
   catalyst: TXK
   KEGG http://www.genome.jp/kegg-bin/show_pathway?hsa04062+10451
123. re195: TSC2 [Membrane] => TSC2 (phosphorylated) [Membrane]
   catalyst: AKT2 (phosphorylated) [Membrane]
   KEGG http://www.genome.jp/kegg-bin/show_pathway?hsa04666+6198
124. re196: MYD88 => MYD88 (active)
   catalyst: TLR5
   modifier: IL1A/IL1R1
   KEGG http://www.genome.jp/kegg-bin/show_pathway?hsa04620+4615
125. re197: F5/F10 => F5/F10
   inhibitor: TFPI
   KEGG http://www.genome.jp/kegg-bin/show_pathway?hsa04610+2159
126. re198 (known transition omitted): TAP1,2 => PDIA3/HLA-A/B2M
   KEGG http://www.genome.jp/kegg-bin/show_pathway?hsa04612+6890
127. re199: STAT5A [Membrane] => STAT5A (phosphorylated) [Membrane]
   modifier: EGF/EGFR
   KEGG http://www.genome.jp/kegg-bin/show_pathway?hsa04012+6776
128. re200: JAK3 => JAK3 (active)
   modifier: CXCR6/ARRB1
   KEGG http://www.genome.jp/kegg-bin/show_pathway?hsa04062+3717
129. re201: STAT1 [Membrane] => STAT1 (phosphorylated) [Membrane]
   catalyst: JAK3
   KEGG http://www.genome.jp/kegg-bin/show_pathway?hsa05140+6772
130. re203: SMAD5 => SMAD5 (active)
   inhibitor: SMAD7
   KEGG http://www.genome.jp/kegg-bin/show_pathway?hsa04350+4086
131. re204: RDX => RDX (active)
   catalyst: SLC9A1
   KEGG http://www.genome.jp/kegg-bin/show_pathway?hsa04810+4478
132. re206: HK3 => HK3 (active)
   catalyst: SLC2A2
   KEGG http://www.genome.jp/kegg-bin/show_pathway?hsa04930+2645
133. re207: SHC2 [Membrane] => SHC2 (phosphorylated) [Membrane] (active)
   modifiers: PDGFA/PDGFRA, EGF/EGFR, FYN/CD3E
   catalysts: ZAP70 (phosphorylated) [Membrane], CSK
   KEGG http://www.genome.jp/kegg-bin/show_pathway?hsa04012+25759
134. re208: GRB2 => GRB2/BLNK
   catalysts: SHC2 (phosphorylated) [Membrane], CD28
   modifiers: EGF/EGFR, FGF1/FGFR1, FYN/CD3E, MICB/KLRK1/HCST, IGF1/IGF1R
   KEGG http://www.genome.jp/kegg-bin/show_pathway?hsa04012+2885
135. re210: RPS6KA1 [nucleus] => RPS6KA1 (phosphorylated) [nucleus]
   catalysts: MAPK1 (phosphorylated) [Membrane], MAPK7
   KEGG http://www.genome.jp/kegg-bin/show_pathway?hsa04722+27330
136. re211: RHOQ => RHOQ (active)
   catalyst: CRKL (phosphorylated) [Membrane]
   KEGG http://www.genome.jp/kegg-bin/show_pathway?hsa04910+23433
137. re212: PHKA2 [Membrane] => PHKA2 (phosphorylated) [Membrane] (active)
   catalyst: CALM1,3 (phosphorylated) [Membrane]
   KEGG http://www.genome.jp/kegg-bin/show_pathway?hsa04020+5255
138. re213: PPP3CB => PPP3CB (active)
   catalyst: CALM1,3 (phosphorylated) [Membrane]
   KEGG http://www.genome.jp/kegg-bin/show_pathway?hsa04720+11261
139. re214: CALM1,3 (phosphorylated) [Membrane] => CALM1,3 [Membrane]
   inhibitor: PP1R3B
   KEGG http://www.genome.jp/kegg-bin/show_pathway?hsa04910+163688
140. re215: PYGB [Membrane] => PYGB (phosphorylated) [Membrane]
   catalysts: CALM1,3 (phosphorylated) [Membrane], PHKA2 (phosphorylated) [Membrane]
   KEGG http://www.genome.jp/kegg-bin/show_pathway?hsa04910+5834
141. re216: CASP9 [Membrane] => CASP9 (phosphorylated) [Membrane] (active)
   inhibitor: AKT2 (phosphorylated) [Membrane]
   KEGG http://www.genome.jp/kegg-bin/show_pathway?hsa04370+842
142. re217: CCNB1/CDC2 [Membrane] (s1183) => CCNB1/CDC2 [Membrane] (s1182)
   catalyst: CDC25B,C
   KEGG http://www.genome.jp/kegg-bin/show_pathway?hsa04115+983
143. re218: CDKN1B [Membrane] => CDKN1B (phosphorylated) [Membrane]
   inhibitor: AKT2 (phosphorylated) [Membrane]
   KEGG http://www.genome.jp/kegg-bin/show_pathway?hsa04012+1027
144. re219: CRKL [Membrane] => CRKL (phosphorylated) [Membrane] (active)
   modifier: EGF/EGFR
   catalyst: GAB1
   KEGG http://www.genome.jp/kegg-bin/show_pathway?hsa04012+1398
145. re220: ABL1 => ABL1 (active)
   catalysts: CRKL (phosphorylated) [Membrane], EPHA4
   KEGG http://www.genome.jp/kegg-bin/show_pathway?hsa04360+25
146. re221: PTK2B [Membrane] => PTK2B (phosphorylated) [Membrane] (active)
   catalysts: CSK, ICAM/ITGB2/ITGAL
   KEGG http://www.genome.jp/kegg-bin/show_pathway?hsa04650+2185
147. re222: CSK => CSK (active)
   modifiers: ICAM/ITGB2/ITGAL, FN1/ITGAV
   KEGG http://www.genome.jp/kegg-bin/show_pathway?hsa04810+1445
148. re223: DAXX => DAXX (active)
   modifier: TGFB1/TGFBR1
   KEGG http://www.genome.jp/kegg-bin/show_pathway?hsa04010+1616
149. re224: DDIT3 [nucleus] => DDIT3 (phosphorylated) [nucleus]
   catalyst: MAPK14 (phosphorylated) [Membrane]
   KEGG http://www.genome.jp/kegg-bin/show_pathway?hsa04010+1649
150. re225: SOS1 => SOS1 (active)
   modifiers: EGF/EGFR, FGF1/FGFR1
   KEGG http://www.genome.jp/kegg-bin/show_pathway?hsa04012+6654
151. re226: ELK1 [nucleus] => ELK1 (phosphorylated) [nucleus]
   catalysts: MAPK8 (phosphorylated), MAPK1 (phosphorylated) [Membrane]
   KEGG http://www.genome.jp/kegg-bin/show_pathway?hsa04010+2002
152. re227: ETS1 => ETS1
   catalyst: MAPK1 (phosphorylated) [Membrane]
   KEGG http://www.genome.jp/kegg-bin/show_pathway?hsa05211+2113
153. re228: FOXO3 [Membrane] => FOXO3 (phosphorylated) [Membrane]
   inhibitor: AKT2 (phosphorylated) [Membrane]
   KEGG http://www.genome.jp/kegg-bin/show_pathway?hsa04062+2309
154. re229: IQGAP2 => IQGAP2 (active)
   catalyst: RAC1,2
   KEGG http://www.genome.jp/kegg-bin/show_pathway?hsa04810+10788
155. re230: IRF5 => IRF5 (active)
   catalyst: TRAF6 [Membrane]
   KEGG http://www.genome.jp/kegg-bin/show_pathway?hsa04620+3663
156. re231: JUND [Membrane] => JUND (phosphorylated) [Membrane]
   catalyst: MAPK8 (phosphorylated)
   KEGG http://www.genome.jp/kegg-bin/show_pathway?hsa04010+3727
157. re232: LCK (phosphorylated) [Membrane] => LCK [Membrane]
   modifier: PVRL1,3/PTPRC
   KEGG http://www.genome.jp/kegg-bin/show_pathway?hsa04660+3932
158. re233: LCP2 [Membrane] => LCP2 (phosphorylated) [Membrane]
   catalyst: ZAP70 (phosphorylated) [Membrane]
   KEGG http://www.genome.jp/kegg-bin/show_pathway?hsa04660+3937
159. re234: LCP2 (phosphorylated) [Membrane] => LCP2 [Membrane]
   inhibitor: PTPN11 (phosphorylated) [Membrane]
   KEGG http://www.genome.jp/kegg-bin/show_pathway?hsa04650+3937
160. re235: TGFB1 => TGFB1 (active)
   inhibitors: LEFTY2, LTBP1
   KEGG http://www.genome.jp/kegg-bin/show_pathway?hsa04010+7040
161. re236: MAX [Membrane] => MAX (phosphorylated) [Membrane]
   catalyst: MAPK14 (phosphorylated) [Membrane]
   KEGG http://www.genome.jp/kegg-bin/show_pathway?hsa04010+4149
162. re237: MEF2C [Membrane] => MEF2C (phosphorylated) [Membrane]
   catalyst: MAPK14 (phosphorylated) [Membrane]
   KEGG http://www.genome.jp/kegg-bin/show_pathway?hsa04010+4208
163. re238: NFAT5 (phosphorylated) [Membrane] => NFAT5 [Membrane]
   catalysts: PPP3CB, CALM1,3 (phosphorylated) [Membrane]
   KEGG http://www.genome.jp/kegg-bin/show_pathway?hsa04660+10725
164. re240: PIP4K2B => PIP4K2B (active)
   catalyst: RAC1,2
   KEGG http://www.genome.jp/kegg-bin/show_pathway?hsa04810+200576
165. re241: ZAP70 (phosphorylated) [Membrane] (active) => ZAP70 [Membrane]
   inhibitor: PTPN6
   KEGG http://www.genome.jp/kegg-bin/show_pathway?hsa04660+7535
166. re242: FYN/CD3E => FYN
   catalyst: PVRL1,3/PTPRC
   KEGG http://www.genome.jp/kegg-bin/show_pathway?hsa04660+2534
167. re243: PARD3 => PARD3 (active)
   modifier: PVRL1,3/PTPRC
   KEGG http://www.genome.jp/kegg-bin/show_pathway?hsa04520+56288
168. re244: RASGRP3 => RASGRP3 (active)
   catalyst: SOS1
   KEGG http://www.genome.jp/kegg-bin/show_pathway?hsa04662+25780
169. re245: RB1 [Membrane] => RB1 (phosphorylated) [Membrane]
   catalyst: CCNB1/CDC2 [Membrane] (s1183)
   inhibitor: MDM2 (phosphorylated) [Membrane]
   KEGG http://www.genome.jp/kegg-bin/show_pathway?hsa04110+5925
170. re246: PLCB2 => PLCB2 (active)
   catalysts: GNB1, GNAI3
   KEGG http://www.genome.jp/kegg-bin/show_pathway?hsa04742+5330
171. re247: MYL6,9 (phosphorylated) [Membrane] => MYL6,9 [Membrane]
   inhibitors: PPP1R12B, PPP1CA
   KEGG http://www.genome.jp/kegg-bin/show_pathway?hsa04270+10398
172. re248: PHKA2 (phosphorylated) [Membrane] (active) => PHKA2 [Membrane]
   inhibitor: PP1R3B
   KEGG http://www.genome.jp/kegg-bin/show_pathway?hsa04910+5256
173. re250: RAP1B [Membrane] => RAP1B (phosphorylated) [Membrane] (active)
   catalysts: PRKACG, RAPGEF1
   KEGG http://www.genome.jp/kegg-bin/show_pathway?hsa04010+5906
174. re251: PRKACG => PRKACG (active)
   catalyst: active_cAMP
   KEGG http://www.genome.jp/kegg-bin/show_pathway?hsa04010+5568
175. re253: MSN => MSN (active)
   catalyst: SLC9A1
   KEGG http://www.genome.jp/kegg-bin/show_pathway?hsa04810+4478
176. re254: MAPK1 (phosphorylated) [Membrane] (active) => MAPK1 [Membrane]
   inhibitor: DUSP4
   KEGG http://www.genome.jp/kegg-bin/show_pathway?hsa04010+11072
177. re255: PLA2G2A [Membrane] => PLA2G2A (phosphorylated) [Membrane]
   catalysts: MAPK1 (phosphorylated) [Membrane], GNAI3
   KEGG http://www.genome.jp/kegg-bin/show_pathway?hsa04010+100137049
178. re256: PXN => PXN (active)
   catalyst: CRKL (phosphorylated) [Membrane]
   KEGG http://www.genome.jp/kegg-bin/show_pathway?hsa04510+5829
179. re257: CTNND1 [Membrane] => CTNND1 (phosphorylated) [Membrane]
   modifier: VEGFC/MET
   KEGG http://www.genome.jp/kegg-bin/show_pathway?hsa04520+1500
180. re258: CCNB1/CDC2 [Membrane] (s1182) => CCNB1/CDC2 [Membrane] (s1183)
   catalyst: CCNH/CDK7
   KEGG http://www.genome.jp/kegg-bin/show_pathway?hsa04110+1022
181. re259: LTBP1 => LTBP1 (active)
   inhibitor: COMP
   KEGG http://www.genome.jp/kegg-bin/show_pathway?hsa04350+4052
182. re260: GAB2 [Membrane] => GAB2 (phosphorylated) [Membrane]
   modifiers: FYN/CD3E, GRB2/BLNK
   KEGG http://www.genome.jp/kegg-bin/show_pathway?hsa05220+9846
183. re261: IGF1 [Membrane] => IGF1 [Membrane] (active)
   inhibitor: IGFBP3
   KEGG http://www.genome.jp/kegg-bin/show_pathway?hsa04115+3479
184. re262: PTGS2 [Membrane] => PTGS2 [Membrane] (active)
   catalyst: NFAT5 [Membrane]
   KEGG http://www.genome.jp/kegg-bin/show_pathway?hsa04370+5743
185. re263: TNFRSF10B [c10] (RNA) => Apoptosis [nucleus]
   http://www.ncbi.nlm.nih.gov/pubmed/19290479 PMID: 19290479
186. re264: TNFRSF10A [c10] (RNA) => Apoptosis [nucleus]
   http://www.ncbi.nlm.nih.gov/pubmed/19290479 PMID: 19290479
187. re265: BAX [c10] (RNA) => Apoptosis [nucleus]
   http://www.ncbi.nlm.nih.gov/pubmed/19290479 PMID: 19290479
188. re266: PMAIP1 [c10] (RNA) => Apoptosis [nucleus]
   http://www.ncbi.nlm.nih.gov/pubmed/19290479 PMID: 19290479
189. re267: BCL2L11 [c10] (RNA) => Apoptosis [nucleus]
   http://www.ncbi.nlm.nih.gov/pubmed/19290479 PMID: 19290479
190. re268: FASLG [c10] (RNA) => Apoptosis [nucleus]
   http://www.ncbi.nlm.nih.gov/pubmed/19290479 PMID: 19290479
191. re269: YWHAQ [c10] (RNA) => Cell cycle progression
   http://www.ncbi.nlm.nih.gov/pubmed/19290479 PMID: 19290479
192. re270: CDKN1B [c10] (RNA) => Cell cycle progression
   http://www.ncbi.nlm.nih.gov/pubmed/19290479 PMID: 19290479
193. re271 (transport): TPPP [nucleus] => TPPP [Membrane]
194. re272: SERPINE1 [c10] (gene) => SERPINE1 [c10] (RNA)
   catalyst: TP53 (phosphorylated) [nucleus]
   KEGG http://www.genome.jp/kegg-bin/show_pathway?hsa04115+5054
195. re273: RPS6KB1 (phosphorylated) [Membrane] (active) => Cell growth
196. re274: PI4,5-P_sub_2 => PI3,4,5-P_sub_3
   modifier: PIK3AP1/PIK3R5
   KEGG http://www.genome.jp/kegg-bin/show_pathway?hsa04662+118788
197. re275: ILK => PARVG/ILK
   catalyst: PI3,4,5-P_sub_3
   KEGG http://www.genome.jp/kegg-bin/show_pathway?hsa04510+3611
198. re276: PERP [c10] (gene) => PERP [c10] (RNA)
   catalyst: TP53 (phosphorylated) [nucleus]
   KEGG http://www.genome.jp/kegg-bin/show_pathway?hsa04115+64065
199. re277: THBS1 [c10] (gene) => THBS1 [c10] (RNA)
   catalyst: TP53 (phosphorylated) [nucleus]
   KEGG http://www.genome.jp/kegg-bin/show_pathway?hsa04115+7057
200. re278: THBS1 [c10] (RNA) => Inhibition of angiogenesis and metastasis
   http://www.ncbi.nlm.nih.gov/pubmed/17594488 PMID: 17594488
201. re279: SERPINE1 [c10] (RNA) => Inhibition of angiogenesis and metastasis
202. re280 (heterodimer association): FYN + CD3E => FYN/CD3E
   catalysts: CAV1, SH2D1A
   KEGG http://www.genome.jp/kegg-bin/show_pathway?hsa04660+2534
203. re281 (heterodimer association): FGF1 + FGFR1 => FGF1/FGFR1
   KEGG http://www.genome.jp/kegg-bin/show_pathway?hsa04010+2246
204. re282 (heterodimer association): CXCL1-3, 5 + IL8 [default] + PPBP + IL8RB => CXCL/IL8/PPBP
   KEGG http://www.genome.jp/kegg-bin/show_pathway?hsa04621+3576
205. re283 (heterodimer association): MICB + KLRK1 + HCST => MICB/KLRK1/HCST
   KEGG http://www.genome.jp/kegg-bin/show_pathway?hsa04650+10870
206. re284 (heterodimer association): PDGFA + PDGFRA => PDGFA/PDGFRA
   KEGG http://www.genome.jp/kegg-bin/show_pathway?hsa04010+5154
207. re285 (heterodimer association): LBP + CD14 => LBP/CD14
   KEGG http://www.genome.jp/kegg-bin/show_pathway?hsa04620+3929
208. re286 (heterodimer association): LY96 + TLR2,4 => LY96/TLR2,4
   modifier: LBP/CD14
   KEGG http://www.genome.jp/kegg-bin/show_pathway?hsa04620+23643
209. re287 (heterodimer association): IL1A + IL1R1 => IL1A/IL1R1
210. re288 (translation): ICAM1 [c10] (RNA) => ICAM1 [default]
211. re289 (heterodimer association): ICAM2,3 + ITGAL/ITGB2 + ICAM1 [default] => ICAM/ITGB2/ITGAL
   KEGG http://www.genome.jp/kegg-bin/show_pathway?hsa04650+3383
212. re290 (heterodimer association): FN1 + ITGAV => FN1/ITGAV
   KEGG http://www.genome.jp/kegg-bin/show_pathway?hsa04810+2335
213. re291 (heterodimer association): VEGFC + MET => VEGFC/MET
   KEGG http://www.genome.jp/kegg-bin/show_pathway?hsa04510+4233
214. re292 (heterodimer association): EGF + EGFR => EGF/EGFR
   KEGG http://www.genome.jp/kegg-bin/show_pathway?hsa04010+1950
215. re293 (heterodimer association): TNF [default] + TNFRSF1A,B => TNF/TNFRSF1A,B
   KEGG http://www.genome.jp/kegg-bin/show_pathway?hsa04010+7124
216. re294 (heterodimer association): TGFB1 (active) + TGFBR1 => TGFB1/TGFBR1
   KEGG http://www.genome.jp/kegg-bin/show_pathway?hsa04010+7040
217. re295 (heterodimer association): DOCK2 + CRKL (phosphorylated) [Membrane] (active) => DOCK2/CRKL
   KEGG http://www.genome.jp/kegg/pathway.html
218. re296: ACTB => ACTB (active)
   catalysts: RHOA, PRKCD, PRKCH
   possible catalyst: MYL12B
   KEGG http://www.genome.jp/kegg-bin/show_pathway?hsa04520+60
219. re297: GRLF1 [Membrane] => GRLF1 (phosphorylated) [Membrane]
   catalyst: CSK
   KEGG http://www.genome.jp/kegg-bin/show_pathway?hsa04810+2909
220. re298 (transcription): MDM2 [c10] (gene) => MDM2 [c10] (RNA)
   catalyst: TP53 (phosphorylated) [nucleus]
   KEGG http://www.genome.jp/kegg-bin/show_pathway?hsa05200+4193
221. re299: MDM2 [Membrane] => MDM2 (phosphorylated) [Membrane] (active)
   catalysts: TP53 (phosphorylated) [nucleus], AKT2 (phosphorylated) [Membrane]
   KEGG http://www.genome.jp/kegg-bin/show_pathway?hsa05200+4193
222. re300 (translation): MDM2 [c10] (RNA) => MDM2 [Membrane]
223. re301: PDE3A [Membrane] => PDE3A (phosphorylated) [Membrane]
   catalyst: AKT2 (phosphorylated) [Membrane]
   KEGG http://www.genome.jp/kegg-bin/show_pathway?hsa04910+5139
224. re302: cAMP => active_cAMP
   catalyst: ADCY7
   inhibitor: PDE3A (phosphorylated) [Membrane]
   KEGG http://www.genome.jp/kegg-bin/show_pathway?ko04020+C00575
225. re303: RAPGEF1 => RAPGEF1 (active)
   catalyst: CRKL (phosphorylated) [Membrane]
   KEGG http://www.genome.jp/kegg-bin/show_pathway?hsa04510+2889
226. re304: GNAI3 => GNAI3 (active)
   modifier: CXCR6/ARRB1
   KEGG http://www.genome.jp/kegg-bin/show_pathway?hsa04510+2889
227. re305: ADCY7 => ADCY7 (active)
   inhibitor: GNAI3
   KEGG http://www.genome.jp/kegg-bin/show_pathway?hsa04062+2773
228. re306 (heterodimer association): IGF1 [default] + IGF1R => IGF1/IGF1R
   KEGG http://www.genome.jp/kegg-bin/show_pathway?hsa05200+3479
229. re307: TXK => TXK (active)
   modifier: PIK3AP1/PIK3R5
   KEGG http://www.genome.jp/kegg-bin/show_pathway?hsa04670+3702
230. re308 (transcription): CSF2 [c10] (gene) => CSF2 [c10] (RNA)
   catalysts: NFAT5 [Membrane], FOS, JUN (phosphorylated) [Membrane]
   KEGG http://www.genome.jp/kegg-bin/show_pathway?hsa04660+1437
231. re309: STMN1 [Membrane] => STMN1 (phosphorylated) [Membrane]
   catalyst: MAPK1 (phosphorylated) [Membrane]
   KEGG http://www.genome.jp/kegg-bin/show_pathway?hsa04010+3925
232. re310: NCF/CYBB/CYBA => NCF/CYBB/CYBA (active)
   catalyst: RAC1,2
   possible catalyst: Ca_super_2+
   KEGG http://www.genome.jp/kegg-bin/show_pathway?hsa04670+653361
233. re311: H_sub_2_endsub_O_sub_2 => actived_H_sub_2_endsub_O_sub_2
   catalyst: NCF/CYBB/CYBA
   KEGG http://www.genome.jp/kegg-bin/show_pathway?hsa04670+4689
234. re312: MAPK14 (phosphorylated) [Membrane] => MAPK14 (phosphorylated) [Membrane] (active)
   catalyst: actived_H_sub_2_endsub_O_sub_2
   KEGG http://www.genome.jp/kegg-bin/show_pathway?hsa04670+4689
235. re313: CASP8 (active) => Apoptosis [Membrane]
   KEGG http://www.genome.jp/kegg-bin/show_pathway?hsa04620+8772
236. re314: CXCL/IL8/PPBP => Apoptosis [Membrane]
   PMID: 18205922 http://www.ncbi.nlm.nih.gov/pubmed/18205922
237. re315: IGF1 [Membrane] (active) => Apoptosis [Membrane]
   KEGG http://www.genome.jp/kegg-bin/show_pathway?hsa04115+3479
238. re319 (heterodimer association): BAD [Membrane] + S100A10 => BAD/S100A10
   KEGG http://www.genome.jp/kegg/pathway.html
239. re320: BAD [Membrane] => BAD (phosphorylated) [Membrane]
   inhibitor: AKT2 (phosphorylated) [Membrane]
   KEGG http://www.genome.jp/kegg-bin/show_pathway?hsa04012+572
240. re321 (heterodimer association): SLC7A7 + SLC3A2 => SLC7A7/SLC3A2
   KEGG http://www.genome.jp/kegg/pathway.html
241. re323: PKD2L1 => PKD2L1 (active)
   catalyst: Ca_super_2+
   inhibitors: TNNI1, TNNI2
   KEGG KEGG http://www.genome.jp/kegg-bin/show_pathway?hsa04260+7134
242. re324 (heterodimer association): TNNT2 + TNNC1 + TNNI3 => TNNT2/TNNI3/TNNC1
   KEGG http://www.genome.jp/kegg-bin/show_pathway?hsa04260+7137
243. re325: TNNT2/TNNI3/TNNC1 + Ca_super_2+ => TNNC1+Ca_super_2+
   KEGG http://www.genome.jp/kegg-bin/show_pathway?hsa04260+7134
244. re327 (heterodimer association): TPM1 + TNNT2 => TPM1/ACTC1/TNNT2
   KEGG http://www.genome.jp/kegg-bin/show_pathway?hsa04260+70
245. re328: NLK [Membrane] => NLK (phosphorylated) [Membrane]
246. re329: NLK (phosphorylated) [Membrane] => Wnt signaling pathway
   KEGG http://www.genome.jp/kegg-bin/show_pathway?hsa04310+51701
247. re330 (dissociation): TNNI3/ACTC1 => ACTC1 + TNNI3
   KEGG http://www.genome.jp/kegg-bin/show_pathway?hsa04260+70
248. re331: RHOA (active) => EMT
   http://www.ncbi.nlm.nih.gov/pubmed/19290479 PMID: 19290479
249. re332: RHOA (active) => Actin Based Motility
   http://www.ncbi.nlm.nih.gov/pubmed/19290479 PMID: 19290479
250. re333 (transcription): IL18 [c10] (gene) => IL18 [c10] (RNA)
   trigger (required activator): BTK [c10] (RNA)
   PMID: 19342689 http://www.ncbi.nlm.nih.gov/pubmed/19342689
251. re334 (translation): IL8 [c10] (RNA) => IL8 [default]
252. re335 (transcription): VEGFA [c10] (gene) => VEGFA [c10] (RNA)
   catalyst: STAT1 (phosphorylated) [Membrane]
   KEGG http://www.genome.jp/kegg-bin/show_pathway?hsa05200+6772
253. re336 (transcription): Inflammatory cytokines => IFNB1
   inhibitor: NRF1
   http://www.ncbi.nlm.nih.gov/pubmed/18629129 PMID: 18629129
254. re337 (transcription): CCND1 [c10] (gene) => CCND1 [c10] (RNA)
   trigger (required activator): JUN (phosphorylated) [Membrane]
   KEGG http://www.genome.jp/kegg-bin/show_pathway?hsa05200+595